Text mining of the figure suggests these Homo sapiens genes: NFATC3, NFATC2, NFATC1, NFAT5, NFATC4

Caption: The calcineurin-NFAT signaling pathway is an established inducer of the fetal gene program in cardiac hypertrophy (solid arrows). We posit that the cardiac LTCC α11.2 subunit is one such downstream target of calcineurin-NFAT transcriptional activity in myocytes (dotted arrows).
Paper: Calcineurin-dependent ion channel regulation in heart. Yanggan Wang, et al. Trends Cardiovasc Med. ;24(1):10.1016/j.tcm.2013.05.004. PMC3830706, F2
Pathway figure: Calcineurin-dependent ion channel regulation in heart
